# SNARE complex (SNAP23, STX4, VAMP3)

Organism: Homo sapiens
Source: CORUM
Cell line: platelet
Purification: coimmunoprecipitation; far western blotting
Reference: PMID 12130530

SNARE (N-ethylmaleimide-sensitive factor attachment protein receptor) complexes are responsible for membrane fusion in the secretory pathway. VAMP-3 and VAMP-8 form ternary SNARE complexes with platelet syntaxin 4 and are required for platelet granule secretion.

Subunits (3):
- SNAP23 (synaptosome associated protein 23): Synaptosomal-associated protein 23
- STX4 (syntaxin 4): Syntaxin-4
- VAMP3 (vesicle associated membrane protein 3): Vesicle-associated membrane protein 3

Functions: vesicle fusion; synaptic vesicle exocytosis; SNARE complex; synaptic vesicle transport; membrane fusion
